Relations of Homo sapiens KCNMB3 in Comparative Toxicogenomics Database, through Pathway Commons
This database curates links between chemicals and genes. Its gene-to-gene pairs are inferred by rule, often only because both genes are linked to the same chemical, so the cited papers may not show a direct effect.

KCNMB3 is affected by Arsenic [PMID 36861143]; CGP 52608 [PMID 28238834]; N(alpha)-methyl-L-tryptophan [PMID 31054353]; aflatoxin B1 [PMID 27153756]; all-trans-retinoic acid [PMID 33167477]; benzo[a]pyrene [PMID 27901495]; bisphenol A [PMID 30903817, 31601247]; cadmium atom [PMID 35301059]; fulvestrant [PMID 31601247]; trichostatin A [PMID 24935251]; valproic acid [PMID 29154799].
KCNMB3 is in a complex with RORA.